Relations of Homo sapiens LPP-AS1 in Comparative Toxicogenomics Database, through Pathway Commons

LPP-AS1 is affected by S-(1,2-dichlorovinyl)-L-cysteine [PMID 35811015]; lipopolysaccharide [PMID 35811015].